MNXR116347: reaction in the MetaNetX namespace

Reaction: a reduced two electron carrier + a ketone = a secondary alcohol + Acceptor
Not balanced or not checked.
Compounds:
- a reduced two electron carrier (MNXM36; metacycM:Donor-H2), H4*, charge 0, SMILES [H][*]([H])([H])[H]
- a ketone (MNXM736416; metacycM:LONG-CHAIN-KETONE), C3H4O*2, charge 0, SMILES [*]CC(=O)C[*]
- a secondary alcohol (MNXM728685; metacycM:Secondary-Alcohols), C3H6O*2, charge 0, SMILES [*]CC(O)C[*]
- Acceptor (MNXM8975; keggC:C00028)
EC numbers: 1.1.99

The same reaction in each source database:
- MetaCyc RXN-1023: a secondary alcohol + an oxidized electron carrier => a ketone + a reduced two electron carrier
